Organism: Homo sapiens
Type: transporter
Location: Multi-pass membrane protein; Multi-pass membrane protein; Basal cell membrane; Lateral cell membrane
General function: Involved in transporter activity
Specific function: Mediates the Na(+)-independent transport of organic anions such as 17-beta-glucuronosyl estradiol, taurocholate, triiodothyronine (T3), leukotriene C4, dehydroepiandrosterone sulfate (DHEAS), methotrexate and sulfobromophthalein (BSP)
Domains: Kazal_2 (PF07648), OATP (PF03137)

## Associated metabolites
1beta-Hydroxycholic acid; 3b-Hydroxy-5-cholenoic acid; 3b,4b,7a,12a-Tetrahydroxy-5b-cholanoic acid; 3alpha,7alpha,12beta-Trihydroxy-5beta-cholanoic acid; 2b,3a,7a,12a-Tetrahydroxy-5b-cholanoic acid; 3a,4b,7a-Trihydroxy-5b-cholanoic acid; 1b,3a,12a-Trihydroxy-5b-cholanoic acid; 12-Ketodeoxycholic acid; 3a,4b,12a-Trihydroxy-5b-cholanoic acid; 3a,7a,12a,19-Tetrahydroxy-5b-cholanoic acid; 3b,12a-Dihydroxy-5a-cholanoic acid; 3alpha,7alpha-Dihydroxycoprostanic acid; 3b,7a-Dihydroxy-5b-cholanoic acid; 3a,6a,7b-Trihydroxy-5b-cholanoic acid; 3a,6b,7b,12a-Tetrahydroxy-5b-cholanoic acid; 1,3,12-Trihydroxycholan-24-oic acid; 3b,7a,12a-Trihydroxy-5a-Cholanoic acid; 3a,6b,7b,12b-Tetrahydroxy-5b-cholanoic acid; Allolithocholic acid; 3a,7a-Dihydroxycholanoic acid; 12a-Hydroxy-3-oxocholadienic acid; 3a,7b,12b-Trihydroxy-5b-cholanoic acid; 7-Ketodeoxycholic acid; 3b,7b,12a-Trihydroxy-5b-cholanoic acid; 3a,6b,7a,12a-Tetrahydroxy-5b-cholanoic acid; 3,7-Dihydroxy-12-oxocholanoic acid; 2b,3a,7a-Trihydroxy-5b-cholanoic acid; 3a,12b-Dihydroxy-5b-cholanoic acid; 1b,3a,7a-Trihydroxy-5b-cholanoic acid; 3a,6b,7b-Trihydroxy-5b-cholanoic acid; 3b,7a,12a-Trihydroxy-5b-cholanoic acid; 3b,7b,12a-Trihydroxy-5a-Cholanoic acid; 3a,7b,12a-Trihydroxy-5a-Cholanoic acid; 1,3,7,12-Tetrahydroxycholan-24-oic acid; 3a,4b,7a,12a-Tetrahydroxy-5b-cholanoic acid; 3b,12a-Dihydroxy-5b-cholanoic acid; 7a,12a-Dihydroxy-3-oxo-4-cholenoic acid; 7-Hydroxy-3-oxocholanoic acid; Nutriacholic acid; 3-Oxo-4,6-choladienoic acid; Allodeoxycholic acid; 3-Oxocholic acid; 7alpha-Hydroxy-3-oxo-5beta-cholan-24-oic acid; Allocholic acid; alpha-Muricholic acid; Allochenodeoxycholic acid; Chenodeoxycholic acid; 6a,12a-Dihydroxylithocholic acid; Chenodeoxycholic acid disulfate; Coprocholic acid; Cholic acid (PMID 11134001); Deoxycholic acid; Deoxycholic acid disulfate; Isohyodeoxycholic acid; Isoursodeoxycholic acid; Isoallolithocholic acid; Isolithocholic acid; Hyodeoxycholic acid; Hyocholic acid; Lithocholic acid; Murocholic acid; Muricholic acid; Sulfolithocholic acid; Ursocholic acid; Ursodeoxycholic acid; 4a-Carboxy-4b-methyl-5a-cholesta-8,24-dien-3b-ol; Bisnorcholic acid; Trihydroxycoprostanoic acid; Varanic acid; 7-Sulfocholic acid; (3a,5b,7a)-23-Carboxy-7-hydroxy-24-norcholan-3-yl-b-D-Glucopyranosiduronic acid; 12b-Hydroxy-5b-cholanoic acid; 7b,12a-Dihydroxycholanoic acid; 7a,12b-dihydroxy-5b-Cholan-24-oic acid; 7a-Hydroxy-5b-cholanic acid; Glycochenodeoxycholate-3-sulfate; 3-Sulfodeoxycholic acid; Chenodeoxycholic acid sulfate; Isodeoxycholic acid; 3beta,12beta-Dihydroxy-5beta-cholanoic acid; Chenodeoxycholic acid 3-sulfate; Ursodeoxycholic acid 3-sulfate; Chenodeoxyglycocholic acid; Dehydroepiandrosterone; 4-Hydroxyvalsartan (PMID 19936896, 19937834); Olmesartan (PMID 16501004); Caspofungin (PMID 15716364); Methotrexate (PMID 11375950); Rifampin (PMID 11134001, 12085361, 11641421); Ouabain (PMID 11159893); Pioglitazone (PMID 14977862); Taurocholic acid (PMID 11134001, 11159893, 11375950)

## Pathways
Docetaxel Action Pathway (SMP00435); Mycophenolic Acid Metabolism Pathway (SMP00652); Paclitaxel Action Pathway (SMP00434)

## Gene Ontology
Component: cell part; membrane
Function: transporter activity
Process: establishment of localization; transport

## References
PMID 16959974, PMID 10779507, PMID 11375950

Protein: Solute carrier organic anion transporter family member 1B3 (gene SLCO1B3, UniProt Q9NPD5, HMDBP00446, locus 12p12); also called LST-2, Liver-specific organic anion transporter 2, OATP-8, Organic anion transporter 8, Organic anion-transporting polypeptide 8, Solute carrier family 21 member 8